SDF2L1 (Homo sapiens): relations recorded in Comparative Toxicogenomics Database
Gene-to-gene relations here were derived automatically, often by joining two papers through a shared chemical. They need not mean that one gene acts on the other.

SDF2L1 has its expression controlled by INS [PMID 28628672]; NOG [PMID 27188386]; PIK3CA [PMID 20453058]; TGFB1 [PMID 30165855].
SDF2L1 has its state changed by AQP7 [PMID 11972053, 32406909]; AQP9 [PMID 11972053, 19341753, 32406909]; AS3MT [PMID 28537708, 32406909]; CTSL [PMID 23968587, 32406909]; GSTO1 [PMID 16930657, 32406909]; PNP [PMID 12928150, 19248796, 32406909]; SLCO1B1 [PMID 16479312, 32406909].
SDF2L1 is affected by 17beta-estradiol [PMID 30165855]; 17beta-hydroxy-5alpha-androstan-3-one [PMID 29581250]; 3-isobutyl-1-methyl-7H-xanthine [PMID 28628672]; 4,4'-sulfonyldiphenol [PMID 28628672]; Arsenic Trioxide [PMID 20458559]; Lactic Acid [PMID 30851411]; N(alpha)-methyl-L-tryptophan [PMID 31054353]; Polystyrenes [PMID 25102311]; Vitamin E [PMID 19244175]; Zinc deficiency [PMID 22171008]; afimoxifene [PMID 21233418]; arsenite(3-) [PMID 32406909]; avobenzone [PMID 31016361]; beauvericin [PMID 32407736]; bisphenol A [PMID 25181051, 25912373, 32156529]; cadmium dichloride [PMID 25596134, 25993096]; chloroacetaldehyde [PMID 25596134]; chloropicrin [PMID 26352163]; cidofovir anhydrous [PMID 25596134]; cisplatin [PMID 19561079, 27392435, 27594783]; cobalt dichloride [PMID 19320972, 19376846]; copper(II) sulfate [PMID 19549813]; cyclosporin A [PMID 19159671, 19770486, 20106945, 21632981, 22147139, 25270620 and 3 more]; dexamethasone [PMID 28628672]; diallyl trisulfide [PMID 34995734].
SDF2L1 is affected by dioxygen [PMID 25596134, 26516004]; dorsomorphin [PMID 27188386]; enniatin [PMID 32407736]; estrogen [PMID 21233418]; ethyl methanesulfonate [PMID 23649840]; formaldehyde [PMID 23649840]; hydralazine [PMID 17183730]; hydrogen peroxide [PMID 20044591]; indometacin [PMID 28628672]; isotretinoin [PMID 20436886]; methyl methanesulfonate [PMID 23649840]; nickel atom [PMID 24768652, 25583101]; perfluorononanoic acid [PMID 32588087]; phenobarbital [PMID 19159669]; progesterone [PMID 18037150]; quercetin [PMID 21632981]; quinolin-8-ol [PMID 21632981]; silicon dioxide [PMID 23221170, 25351596, 29341224]; sodium arsenite [PMID 34032870]; sodium dichromate [PMID 17685462]; sodium dodecyl sulfate [PMID 31734321]; temozolomide [PMID 31758290]; thapsigargin [PMID 22378314, 29453283]; tunicamycin [PMID 22378314, 29453283]; valproic acid [PMID 17183730, 17292431, 21427059, 23179753, 24383497, 24935251 and 6 more].
SDF2L1 is in a complex with G3BP1.